MNXR197787: S-adenosyl-L-methionine:uroporphyrinogen-III C-methyltransferase

Reaction: 2 S-adenosyl-L-homocysteine + precorrin-2 + H(+) = 2 S-adenosyl-L-methionine + uroporphyrinogen III
Mass and charge balanced.
EC numbers: 2.1.1.107 (uroporphyrinogen-III C-methyltransferase)

The same reaction in each source database:
- KEGG R03194 (S-adenosyl-L-methionine:uroporphyrinogen-III C-methyltransferase): 2 S-Adenosyl-L-methionine + Uroporphyrinogen III <=> 2 S-Adenosyl-L-homocysteine + Precorrin 2
- MetaCyc RXN-13403: 2 S-adenosyl-L-methionine + uroporphyrinogen-III => 2 S-adenosyl-L-homocysteine + precorrin-2 + H+
- Rhea 32459: uroporphyrinogen III + 2 S-adenosyl-L-methionine = precorrin-2 + 2 S-adenosyl-L-homocysteine + H(+)
